Schematic representation of the strategy for generating a functional validation profile of a biochemical network by using the DHFR PCA
Visualization of biochemical networks in living cells. Ingrid Remy, et al. Proc Natl Acad Sci U S A. 2001 Jul 3;98(14):7678-7683. PMC35401, F1

(A) Schematic representation of the strategy for generating a functional validation profile of a biochemical network by using the DHFR PCA. Positive clones are detected with the DHFR survival-selection assay. They correspond to interacting component proteins of two convergent signal transduction pathways (Path 1 and Path 2). An interaction matrix (upper left) represents all positive (green) and negative (red) interacting pairs observed in the survival-selection assay. Positive clones from survival selection are propagated and subjected to two functional analyses. First, with use of the DHFR fluorescence assay, interactions are probed with pathway-specific stimulators (1 and 2) and inhibitors (A and B). Pharmacological profiles are established on the basis of the pattern of response of individual interactions to stimulators and inhibitors, represented in the histograms. (Ordinate axes represent fluorescence intensity.) For example, stimulation of pathway 1 will augment all of the interactions composing that pathway. Inhibitor A will inhibit protein interactions downstream, but not upstream of its site of action in pathway 1. Second, cellular locations of the interactions are determined by fluorescence microscopy, also by use of the DHFR fluorescence assay. (B) Well established connections within RTK (growth factor-activated)- and FRAP-mediated pathways that control initiation of translation and sites of action of inhibitors of these pathways. Broken line indicates indirect action. PI3K, phosphatidylinositol-3-kinase.
